Organism: Comamonadaceae
Source: RegPrecise 3
Regulator type: Transcription factor
Regulation mode: activator (repressor)
Genomes: Acidovorax sp. JS42 (14 genes); Polaromonas sp. JS666 (8 genes); Rhodoferax ferrireducens DSM 15236 (11 genes); Polaromonas naphthalenivorans CJ2 (10 genes); Verminephrobacter eiseniae EF01-2 (7 genes); Leptothrix cholodnii SP-6 (9 genes); Acidovorax avenae subsp. citrulli AAC00-1 (11 genes); Delftia acidovorans SPH-1 (14 genes); Comamonas testosteroni KF-1 (11 genes); Methylibium petroleiphilum PM1 (4 genes); Variovorax paradoxus S110 (14 genes)
Most common sites: GGCCCCGAATTGGTGCG, GGCCCCGAAATGGTGCG, TGCACCAGGCTGGTGCG, TGCACCAAACGGGTGCA, TGCACGCGTTTGGTGCG, GGCACCACTGCGGTGCA

Regulated gene orthologs, most conserved first:
- glnA (Glutamine synthetase type I (EC 6.3.1.2)): 11 of 11 genomes (Ajs_1189, Bpro_1807, Rfer_2979, Pnap_2780, Veis_3154, Lcho_3581, Aave_1442, Daci_5002, CtesDRAFT_0725, Mpe_A2076, Vapar_1632)
- glnK (Nitrogen regulatory protein P-II): 10 of 11 genomes (Ajs_0163, Bpro_0183, Rfer_0472, Pnap_0120, Veis_3314, Lcho_3942, Aave_0233, Daci_0302, CtesDRAFT_4074, Vapar_0218)
- ntrZ (Conserved hypothetical signal peptide protein): 10 of 11 genomes (Ajs_1190, Bpro_1808, Rfer_2980, Pnap_2779, Veis_3153, Lcho_3582, Aave_1443, Daci_5001, Mpe_A2075, Vapar_1633)
- ntrB (putative nitrogen regulation protein NR(II)): 10 of 11 genomes (Ajs_1191, Bpro_1809, Rfer_2981, Pnap_2778, Veis_3152, Lcho_3583, Aave_1444, Daci_5000, Mpe_A2074, Vapar_1634)
- ntrC (Nitrogen regulation protein NR(I), Fis family): 10 of 11 genomes (Ajs_1192, Bpro_1810, Rfer_2982, Pnap_2777, Veis_3151, Lcho_3584, Aave_1445, Daci_4999, Mpe_A2073, Vapar_1635)
- amtB (Ammonium transporter): 9 of 11 genomes (Ajs_0164, Bpro_0184, Rfer_0473, Pnap_0121, Veis_3313, Lcho_3941, Daci_0303, CtesDRAFT_4073, Vapar_0219)
- nrtA (Nitrate ABC transporter, substrate-binding component): 8 of 11 genomes (Ajs_2831, Rfer_2554, Pnap_1414, Lcho_3843, Aave_2147, Daci_2377, CtesDRAFT_4523, Vapar_3522)
- nrtB (Nitrate ABC transporter, permease component): 8 of 11 genomes (Ajs_2832, Rfer_2555, Pnap_1413, Lcho_3842, Aave_2146, Daci_2376, CtesDRAFT_4524, Vapar_3523)
- nrtC (Nitrate ABC transporter, ATP-binding component): 8 of 11 genomes (Ajs_2833, Rfer_2556, Pnap_1412, Lcho_3841, Aave_2145, Daci_2375, CtesDRAFT_4525, Vapar_3524)
- CHP02001 (Conserved hypothetical protein CHP02001): 7 of 11 genomes (Ajs_0162, Bpro_0182, Veis_3315, Aave_0232, Daci_0301, CtesDRAFT_4075, Vapar_0217)
- nasD (Nitrite reductase, large subunit (EC 1.7.1.4)): 6 of 11 genomes (Ajs_2839, Rfer_2557, Aave_2107, Daci_2371, CtesDRAFT_4526, Vapar_2849)
- nasE (Nitrite reductase, small subunit (EC 1.7.1.4)): 5 of 11 genomes (Ajs_2840, Rfer_2558, Aave_2106, CtesDRAFT_4594, Vapar_2848)
- cysG (Uroporphyrinogen-III methyltransferase (EC 2.1.1.107)): 4 of 11 genomes (Ajs_2843, Daci_2368, CtesDRAFT_4528, Vapar_2847)
- narK (Nitrate/nitrite antiporter): 3 of 11 genomes (Bpro_3273, Pnap_1411, Vapar_3526)
- ybiB (Conserved hypothetical protein): 2 of 11 genomes (Ajs_2842, Daci_2369)
- nasA (Assimilatory nitrate reductase, large subunit (EC:1.7.99.4)): 2 of 11 genomes (Daci_2370, CtesDRAFT_4527)

Regulog: NtrC - Comamonadaceae
Biological process: Nitrogen assimilation
Effector: Phosphorylated NtrB, signal histidine kinase
Regulator family: Fis
